C1y-C1y:C1y+*-*+O2x:C1b+C5x-C1b+C2y; C1y-C2b:C1y-*:C1b+C2x-C1b+C2b; C5x-C2y:*-*:C1y+C2x+O5x-C1y+C2b+O2x; O5x-O2x:*-C1y:C5x-C2y
KEGG reaction class RC00922 (atom-type changes at the reaction centre, the different atoms and the matched atoms)

Substrate-product pairs
(9S,13S,15Z)-12-Oxophyto-10,15-dienoate / (9Z,15Z)-(13S)-12,13-Epoxyoctadeca-9,11,15-trienoic acid
9,10-EOT / 10-OPDA

Reactions
(9Z,15Z)-(13S)-12,13-Epoxyoctadeca-9,11,15-trienoic acid <=> (9S,13S,15Z)-12-Oxophyto-10,15-dienoate (R03402)
9,10-EOT <=> 10-OPDA (R07866)

Pathways
alpha-Linolenic acid metabolism (rn00592)
Metabolic pathways (rn01100)
Biosynthesis of secondary metabolites (rn01110)

Orthologs
allene oxide cyclase [EC:5.3.99.6] (K10525)
